CLDN14
Organism: Homo sapiens
Protein name: Claudin-14

Receptors in cell-cell communication lists:
1. CLDN16 (Claudin-16): listed by CellCall (via LIANA), Cellinker (via LIANA), NicheNet v2